Reaction: Tyrosyl-Phenylalanyl-Tyrosine [side 1] = Tyrosyl-Phenylalanyl-Tyrosine [side 2]
Mass and charge balanced. Transport between compartments.
Compounds:
- Tyrosyl-Phenylalanyl-Tyrosine (MNXM744966; biggM:tyrphetyr), C27H29N3O6, charge 0, SMILES N[C@H](CC1=CC=C(O)C=C1)C(=O)N[C@@H](CC1=CC=CC=C1)C(=O)N[C@H](CC1=CC=C(O)C=C1)C(=O)O

The same reaction in each source database:
- BiGG: Tyrosyl-Phenylalanyl-Tyrosine [model boundary] = Tyrosyl-Phenylalanyl-Tyrosine [extracellular]

Names: Exchange of TyrPhetyr

Source identifiers: BiGG EX_tyrphetyr_e
MetaNetX MNXR157205
